ELK3: innate immunity interactions
Curated in InnateDB. Organism: Homo sapiens.

APP interacts with ELK3 (physical association). protein array, PMID 21832049
NME2 interacts with ELK3 (physical association; ELK3 dna). chromatin immunoprecipitation assay, epithelial cell of lung, lung adenocarcinoma cell line, PMID 25249619